Published model iRS605_fixed: Reactions with no subsystem
Organism: an organism that the file does not name
81 reactions.

- NADH => H+ + NAD+ in the cytosol. nadh demand, cytosolic, no gene assigned.
- NADPH => H+ + NADP+ in the cytosol. nadph demand, cytosolic, no gene assigned.
- H+ + NADH + Veratraldehyde => NAD+ + 3,4-Dimethoxybenzyl alcohol in the cytosol. aryl-alcohol dehydrogenase, no gene assigned.
- 2-Methyl-3-acetoacetyl-CoA + CoA <=> Acetyl-CoA + Propanoyl-CoA in the cytosol. acetyl-CoA C-acyltransferase (2-Methyl-3-acetoacetyl-CoA), no gene assigned.
- Acetyl-CoA => CoA in the cytosol. acetyl-CoA demand, cytosolic, no gene assigned.
- 0.05 5-Methyltetrahydrofolate + 5e-05 Acetyl-CoA + 0.012208 L-Alanine + 0.001 AMP + 0.002283 L-Arginine + 0.010908 L-Asparagine + 0.014961 L-Aspartate + 950 ATP + 6e-06 CoA + 0.126 CTP + 0.00031 L-Cysteine + 0.0247 dATP + 0.0254 dCTP + 0.0254 dGTP + 0.0247 dTTP + 5e-05 FAD + 0.003829 L-Glutamine + 0.004897 L-Glutamate + 0.0256 Glycine + 0.154 Glycogen C6H10O5 + 0.203 GTP + 45.5608 H2O + 0.001611 L-Histidine + 0.002764 L-Isoleucine + 0.004003 L-Leucine + 0.0084 lipopolysaccharide (Ecoli) + 0.009342 L-Lysine + 0.001843 L-Methionine + 0.00215 NAD+ + 5e-05 NADH + 0.00013 NADP+ + 0.0004 NADPH + 0.001935 Phosphatidylethanolamine (ecoli) + 0.0276 Peptidoglycan subunit of E.coli + 0.000464 Phospatidylglycerol (Ecoli) + 0.002951 L-Phenylalanine + 0.005615 L-Proline + 5.2e-05 phosphatidylserine (Ecoli) + 0.035 Putrescine + 0.007613 L-Serine + 0.007 Spermidine + 3e-06 Succinyl-CoA + 0.006822 L-Threonine + 0.00192 L-Tryptophan + 0.00069 L-Tyrosine + 0.003 UDPglucose + 0.136 UTP + 0.005443 L-Valine => 950 ADP + 950 H+ + 950 Phosphate + 0.7302 Diphosphate in the cytosol. FT biomass (demand), no gene assigned.
- Acetyl-CoA + H2O + 2,3,4,5-Tetrahydrodipicolinate <=> N-Acetyl-L-2-amino-6-oxopimelate + CoA in the cytosol. apolipoprotein N-acyl transferase, no gene assigned.
- Acetyl-ACP + H+ + Malonyl-[acyl-carrier protein] => acyl carrier protein + Acetoacetyl-ACP + CO2 in the cytosol. Acyl-[acyl-carrier-protein]:malonyl-[acyl-carrier-protein] C-acyltransferase (decarboxylating), no gene assigned.
- NADP+ + 1-Palmitoylglycerol 3-phosphate => H+ + NADPH + Palmitoylglycerone phosphate in the cytosol. acylglycerone-phosphate reductase, no gene assigned.
- (S)-2-Acetolactate + H+ + NADPH => (R)-2,3-Dihydroxy-3-methylbutanoate + NADP+ in the cytosol. acetohydroxy acid isomeroreductase, no gene assigned.
- 2-Oxoglutarate + CoA + NAD+ => CO2 + NADH + Succinyl-CoA in the cytosol. 2-oxoglutarate dehydrogenase, no gene assigned.
- Succinyl-CoA => CoA in the cytosol. succinyl-CoA demand, cytosolic, no gene assigned.
- 2 4-amino-4-deoxy-L-arabinose + 2 H+ + KDO(2)-lipid (A) => L-ara4N modified KDO2 Lipid A + 2 H2O in the cytosol. 4-amino-4-deoxy-L-arabinose transferase, no gene assigned.
- CDPdiacylglycerol + L-Serine => CMP + H+ + Phosphatidylserine in the cytosol. CDPdiacylglycerol-serine O-phosphatidyltransferase, no gene assigned.
- Ceramide-1 (Sphinganine:n-C24:0) + H+ + NADPH + O2 => Ceramide-2' (Sphinganine:n-C24:0OH) + H2O + NADP+ in the cytosol. Ceramide-2' synthase (24C), no gene assigned.
- Ceramide-1 (Sphinganine:n-C26:0) + H+ + NADPH + O2 => Ceramide-2' (Sphinganine:n-C26:0OH) + H2O + NADP+ in the cytosol. Ceramide-2' synthase (26C), no gene assigned.
- 2 S-Adenosyl-L-methionine + Coproporphyrinogen III + 2 ferrodoxin (oxidized form 4:2) + 2 NADPH => 2 CO2 + 2 5'-Deoxyadenosine + 2 ferrodoxin (reduced form 4:2) + 2 H+ + 2 L-Methionine + 2 NADP+ + Protoporphyrinogen IX in the cytosol. Oxygen Independent coproporphyrinogen-III oxidase, no gene assigned.
- Gly-Met + H2O <=> Glycine + L-Methionine in the cytosol. methionyl aminopeptidase, no gene assigned.
- L-alanylglycine + H2O <=> L-Alanine + Glycine in the cytosol. methionyl aminopeptidase, no gene assigned.
- L-Alanine + H+ + Pimeloyl-CoA <=> 8-Amino-7-oxononanoate + CO2 + CoA in the cytosol. 8-amino-7-oxononanoate synthase, no gene assigned.
- 8-Amino-7-oxononanoate + S-Adenosyl-L-methionine <=> S-Adenosyl-4-methylthio-2-oxobutanoate + 7,8-Diaminononanoate in the cytosol. adenosylmethionine-8-amino-7-oxononanoate transaminase, no gene assigned.
- ATP + CO2 + 7,8-Diaminononanoate <=> ADP + Dethiobiotin + 3 H+ + Phosphate in the cytosol. dethiobiotin synthase, no gene assigned.
- 2 S-Adenosyl-L-methionine + Dethiobiotin + Sulfur => Biotin + 2 5'-Deoxyadenosine + 2 L-Methionine in the cytosol. biotin synthase, no gene assigned.
- H2O + met-L-ala-L <=> L-Alanine + L-Methionine in the cytosol. methionyl aminopeptidase, no gene assigned.
- ala-L-asp-L + H2O <=> L-Alanine + L-Aspartate in the cytosol. methionyl aminopeptidase, no gene assigned.
- Ala-Gln + H2O <=> L-Alanine + L-Glutamine in the cytosol. methionyl aminopeptidase, no gene assigned.
- ala-L-glu-L + H2O <=> L-Alanine + L-Glutamate in the cytosol. methionyl aminopeptidase, no gene assigned.
- Ala-His + H2O <=> L-Alanine + L-Histidine in the cytosol. methionyl aminopeptidase, no gene assigned.
- Ala-Leu + H2O <=> L-Alanine + L-Leucine in the cytosol. methionyl aminopeptidase, no gene assigned.
- ala-L-Thr-L + H2O <=> L-Alanine + L-Threonine in the cytosol. methionyl aminopeptidase, no gene assigned.
- 2-Oxoglutarate + L-Aspartate <=> L-Glutamate + Oxaloacetate in the cytosol. aspartate transaminase, no gene assigned.
- ADP + L-Asparaginyl-tRNA(Asn) + L-Glutamate + Phosphate => L-Aspartyl-tRNA(Asp) + ATP + L-Glutamine in the cytosol. asparaginyl-tRNA synthase (glutamine-hydrolysing), no gene assigned.
- 103 L-Alanyl-tRNA(Ala) + 59 L-Arginyl-tRNA(Arg) + 48 L-Asparaginyl-tRNA(Asn) + 48 L-Aspartyl-tRNA(Asp) + 18 L-Cysteinyl-tRNA(Cys) + 53 L-Glutaminyl-tRNA(Gln) + 53 L-Glutamyl-tRNA(Glu) + 53 Glycyl-tRNA(Gly) + 2000 GTP + 2000 H2O + 19 L-Histidyl-tRNA(His) + 58 L-Isoleucyl-tRNA(Ile) + 90 L-Leucyl-tRNA(Leu) + 69 L-Lysine-tRNA (Lys) + 31 L-Methionyl-tRNA (Met) + 37 L-Phenylalanyl-tRNA(Phe) + 44 L-Prolyl-tRNA(Pro) + 43 L-Seryl-tRNA(Ser) + 51 L-Threonyl-tRNA(Thr) + 11 L-Tryptophanyl-tRNA(Trp) + 28 L-Tyrosyl-tRNA(Tyr) + 85 L-Valyl-tRNA(Val) => 2000 GDP + 3001 H+ + 2000 Phosphate + Protein, Escherichia coli + 103 tRNA(Ala) + 59 tRNA(Arg) + 48 tRNA(Asn) + 48 tRNA(Asp) + 18 tRNA(Cys) + 53 tRNA(Gln) + 53 tRNA (Glu) + 53 tRNA(Gly) + 19 tRNA(His) + 58 tRNA(Ile) + 90 tRNA(Leu) + 69 tRNA(Lys) + 31 tRNA(Met) + 37 tRNA(Phe) + 44 tRNA(Pro) + 43 tRNA(Ser) + 51 tRNA(Thr) + 11 tRNA(Trp) + 28 tRNA(Tyr) + 85 tRNA(Val) in the cytosol. Protein synthesis, E. coli, no gene assigned.
- Chorismate + L-Glutamine => Anthranilate + L-Glutamate + H+ + Pyruvate in the cytosol. anthranilate synthase, no gene assigned.
- ATP + L-Cysteine + L-Glutamate => ADP + gamma-L-Glutamyl-L-cysteine + H+ + Phosphate in the cytosol. glutamate-cysteine ligase, no gene assigned.
- gly-glu-L + H2O <=> L-Glutamate + Glycine in the cytosol. methionyl aminopeptidase, no gene assigned.
- gly-asn-L + H2O <=> L-Asparagine + Glycine in the cytosol. methionyl aminopeptidase, no gene assigned.
- gly-asp-L + H2O <=> L-Aspartate + Glycine in the cytosol. methionyl aminopeptidase, no gene assigned.
- L-Aspartate + H+ => L-Alanine + CO2 in the cytosol. aspartate 2-decarboxylase, no gene assigned.
- 2-Oxoglutarate + L-Aspartate => L-Glutamate + Oxaloacetate in the cytosol. aspartate transaminase, no gene assigned.
- Gly-Gln + H2O <=> L-Glutamine + Glycine in the cytosol. methionyl aminopeptidase, no gene assigned.
- ATP + L-Glutamine + L-Glutamyl-tRNA(Glu) => ADP + L-Glutaminyl-tRNA(Gln) + L-Glutamate + Phosphate in the cytosol. glutaminyl-tRNA synthase (glutamine-hydrolysing);, no gene assigned.
- gly-pro-L + H2O <=> Glycine + L-Proline in the cytosol. methionyl aminopeptidase, no gene assigned.
- Cys-Gly + H2O <=> L-Cysteine + Glycine in the cytosol. membrane alanyl aminopeptidase, no gene assigned.
- FAD + L-Proline => 1-Pyrroline-5-carboxylate + FADH2 + H+ in the cytosol. proline oxidase, no gene assigned.
- Hydrogen peroxide + L-Methionine => H2O + L-Methionine S-oxide in the cytosol. L-methionine S-oxide reductase (H2O2), no gene assigned.
- L-Methionine S-oxide + Reduced thioredoxin => H2O + L-Methionine + Oxidized thioredoxin in the cytosol. L-methionine-S-oxide reductase (trdrd), no gene assigned.
- L-Citrulline + H2O => CO2 + Ammonia + L-Ornithine in the cytosol. citrulline ureidase, no gene assigned.
- D-Cysteine + H2O => Hydrogen sulfide + H+ + Ammonium + Pyruvate in the cytosol. D-cysteine desulfhydrase, no gene assigned.
- H+ + NADPH + O2 + Palmitoyl-CoA (n-C16:0CoA) => 2 H2O + Hexadecenoyl-CoA (n-C16:1CoA) + NADP+ in the cytosol. Palmitoyl-CoA desaturase (n-C16:0CoA -> n-C16:1CoA), no gene assigned.
- H+ + NADPH + O2 + Stearyl-CoA (n-C18:0CoA) => 2 H2O + NADP+ + Octadecenoyl-CoA (n-C18:1CoA) in the cytosol. stearoyl-CoA desaturase (n-C18:0CoA -> n-C18:1CoA), no gene assigned.
- dGTP + H2O => Deoxyguanosine + Inorganic triphosphate in the cytosol. dGTPase, no gene assigned.
- (S)-Dihydroorotate + O2 <=> Hydrogen peroxide + Orotate in the cytosol. dihydoorotic acid dehydrogenase, no gene assigned.
- 3-Dehydroquinate <=> 3-Dehydroshikimate + H2O in the cytosol. 3-dehydroquinate dehydratase, no gene assigned.
- 3-Dehydroshikimate + H+ + NADPH <=> NADP+ + Shikimate in the cytosol. shikimate dehydrogenase, no gene assigned.
- CTP + 3-Deoxy-D-manno-2-octulosonate => CMP-3-deoxy-D-manno-octulosonate + Diphosphate in the cytosol. 3-deoxy-manno-octulosonate cytidylyltransferase, no gene assigned.
- 1-deoxy-D-xylulose 5-phosphate + H+ + NADPH <=> 2-C-methyl-D-erythritol 4-phosphate + NADP+ in the cytosol. 1-deoxy-D-xylulose-5-phosphate reductoisomerase, no gene assigned.
- H2O + Polyphosphate => 2 H+ + Phosphate in the cytosol. exopolyphosphatase, no gene assigned.
- ATP + D-Fructose => ADP + D-Fructose 6-phosphate + H+ in the cytosol. fructokinase, no gene assigned.
- Glyceraldehyde 3-phosphate + Sedoheptulose 7-phosphate <=> D-Erythrose 4-phosphate + D-Fructose 6-phosphate in the cytosol. transaldolase, no gene assigned.
- D-Erythrose 4-phosphate + H2O + Phosphoenolpyruvate => 2-Dehydro-3-deoxy-D-arabino-heptonate 7-phosphate + Phosphate in the cytosol. 3-deoxy-D-arabino-heptulosonate 7-phosphate synthetase, no gene assigned.
- D-Glucose 6-phosphate + NADP+ <=> 6-phospho-D-glucono-1,5-lactone + H+ + NADPH in the cytosol. glucose 6-phosphate dehydrogenase, no gene assigned.
- 2 Reduced glutathione + Hydrogen peroxide => Oxidized glutathione + 2 H2O in the cytosol. glutathione peroxidase, no gene assigned.
- dITP + H2O => dIMP + Diphosphate in the cytosol. dITP pyrophosphatase, no gene assigned.
- (S)-2-Aceto-2-hydroxybutanoate + H+ + NADPH => (R)-2,3-Dihydroxy-3-methylpentanoate + NADP+ in the cytosol. ketol-acid reductoisomerase (2-Aceto-2-hydroxybutanoate), no gene assigned.
- GDP-D-mannose + Mannan <=> GDP + H+ + mannan(n+1) in the cytosol. Mannose Glycosyltransferases, no gene assigned.
- L-Malate + NAD+ => CO2 + NADH + Pyruvate in the cytosol. malic enzyme (NAD), no gene assigned.
- L-methionine R-oxide + Reduced thioredoxin => H2O + L-Methionine + Oxidized thioredoxin in the cytosol. L-methionine R-oxide reductase (trdrd), no gene assigned.
- ATP + H+ + NMN <=> NAD+ + Diphosphate in the cytosol. nicotinamide-nucleotide adenylyltransferase, no gene assigned.
- ATP + H+ + Nicotinate D-ribonucleotide => Deamino-NAD+ + Diphosphate in the cytosol. nicotinate-nucleotide adenylyltransferase, no gene assigned.
- 2 Ferrocytochrome c + 2 H+ + Nitrate => 2 Ferricytochrome c + H2O + Nitrite in the cytosol. nitrate reductase, no gene assigned.
- 6 Ferrocytochrome c + 8 H+ + Nitrite => 6 Ferricytochrome c + 2 H2O + Ammonium in the cytosol. nitrite reductase, no gene assigned.
- sn-Glycerol 3-phosphate + 0.14 Hexadecenoyl-ACP (n-C16:1ACP) + 0.04 Myristoyl-ACP (n-C14:0ACP) + Octadecenoyl-ACP (n-C18:1ACP) + 0.72 Palmitoyl-ACP (n-C16:0ACP) + 0.1 Tetradecenoyl-ACP (n-C14:1ACP) => 2 acyl carrier protein + 0.02 phosphatidate (E.coli) in the cytosol. Phosphatidic acid synthase (Ecoli), no gene assigned.
- CDPdiacylglycerol + Choline => 1,2-Diacyl-sn-glycero-3-phosphocholine + CMP + H+ in the cytosol. phosphatidylcholine synthase, no gene assigned.
- 1,2-Diacyl-sn-glycero-3-phosphocholine + H2O => 1,2-Diacylglycerol + Choline phosphate + H+ in the cytosol. phospholipase C, no gene assigned.
- Phosphate + Uridine <=> alpha-D-Ribose 1-phosphate + Uracil in the cytosol. pyrimidine-nucleoside phosphorylase (uracil), no gene assigned.
- Phosphate + N-Ribosylnicotinamide <=> H+ + Nicotinamide + alpha-D-Ribose 1-phosphate in the cytosol. N-Ribosylnicotinamide:orthophosphate ribosyltransferase, no gene assigned.
- 2 H+ + 2 Superoxide => Hydrogen peroxide + O2 in the cytosol. superoxide dismutase, no gene assigned.
- NAD+ + NADPH => NADH + NADP+ in the cytosol. NAD transhydrogenase, no gene assigned.
- H2O + XTP => H+ + Diphosphate + Xanthosine 5'-phosphate in the cytosol. XTP pyrophosphatase, no gene assigned.
- ATP + Biotin-carboxyl-carrier protein + Bicarbonate => ADP + Carboxybiotin-carboxyl-carrier protein + Phosphate in the cytosol. biotin carboxylase, no gene assigned.